Reaction: UTP + [Protein-PII] <-> Diphosphate + Uridylyl-[protein-PII] (SABIO-RK)
KEGG Reaction: R04733
MetaNetX Reaction: MNXR109089

Escherichia coli: [protein-PII] uridylyltransferase (EC 2.7.7.59).
  - [Protein-PII] + UTP => Diphosphate + Uridylyl-[protein-PII]; rate law Uncompetitive inhibition; recombinant; pH 7.5, 30 °C; concentration(Mg2+) 0.025 M, concentration(ATP) 0.0005 M, concentration(unknown compound) 4e-09 M, Km(UTP) 4e-05 M, kcat 2.283 s^-1, concentration(2-Oxoglutarate) 3.3e-05 M, Ki(Glutamine) 6.66e-05 ± 4e-06 M
  - [Protein-PII] + UTP => Diphosphate + Uridylyl-[protein-PII]; rate law Uncompetitive inhibition; recombinant; pH 7.5, 30 °C; concentration(unknown compound) 4e-09 M, Km([Protein-PII]) 3e-06 M, concentration(ATP) 0.0005 M, concentration(Mg2+) 0.025 M, concentration(2-Oxoglutarate) 3.3e-05 M, Ki(Glutamine) 5.62e-05 ± 2.2e-05 M, kcat 2.283 s^-1
  - UTP + [Protein-PII] => Uridylyl-[protein-PII] + Diphosphate; rate law Uncompetitive product inhibition; recombinant; pH 7.5, 30 °C; concentration(Mg2+) 0.025 M, concentration(2-Oxoglutarate) 3.3e-05 M, kcat 2.283 s^-1, concentration(unknown compound) 4e-09 M, concentration(ATP) 0.0005 M, Ki(Diphosphate) 0.0001135 ± 1.2e-05 M, Km([Protein-PII]) 3e-06 M
  - [Protein-PII] + UTP => Uridylyl-[protein-PII] + Diphosphate; rate law Uncompetitive inhibition; recombinant; pH 7.5, 30 °C; Km([Protein-PII]) 3e-06 M, concentration(unknown compound) 4e-09 M, kcat 2.283 s^-1, concentration(ATP) 0.0005 M, concentration(2-Oxoglutarate) 3.3e-05 M, Ki(CTP) 0.0005948 ± 3.5e-05 M, concentration(Mg2+) 0.025 M
  - [Protein-PII] + UTP => Uridylyl-[protein-PII] + Diphosphate; rate law Noncompetitive inhibition; recombinant; pH 7.5, 30 °C; concentration(2-Oxoglutarate) 3.3e-05 M, concentration(Mg2+) 0.025 M, concentration(ATP) 0.0005 M, Km(UTP) 4e-05 M, concentration(unknown compound) 4e-09 M, Ki(Glutamine) 0.0001126 ± 3.34e-05 M, kcat 2.283 s^-1, Ki(Glutamine) 5.234e-05 ± 3e-06 M
  - [Protein-PII] + UTP => Uridylyl-[protein-PII] + Diphosphate; rate law Noncompetitive product inhibition; recombinant; pH 7.5, 30 °C; concentration(unknown compound) 4e-09 M, Ki(Diphosphate) 7.18e-06 ± 1.18e-06 M, concentration(Mg2+) 0.025 M, kcat 2.283 s^-1, Km([Protein-PII]) 3e-06 M, concentration(ATP) 0.0005 M, Ki(Diphosphate) 3.538e-05 ± 1.1e-05 M, concentration(2-Oxoglutarate) 3.3e-05 M
  - [Protein-PII] + UTP => Diphosphate + Uridylyl-[protein-PII]; rate law Noncompetitive product inhibition; recombinant; pH 7.5, 30 °C; Km(UTP) 4e-05 M, Ki(Diphosphate) 4.956e-05 ± 9e-06 M, Ki(Diphosphate) 1.954e-05 ± 3.64e-06 M, concentration(Mg2+) 0.025 M, concentration(2-Oxoglutarate) 3.3e-05 M, concentration(ATP) 0.0005 M, concentration(unknown compound) 4e-09 M, kcat 2.283 s^-1
  - [Protein-PII] + UTP => Diphosphate + Uridylyl-[protein-PII]; rate law Noncompetitive product inhibition; recombinant; pH 7.5, 30 °C; kcat 2.283 s^-1, Ki(Diphosphate) 7.8e-06 ± 8.5e-07 M, Km(UTP) 4e-05 M, concentration(2-Oxoglutarate) 3.3e-05 M, concentration(unknown compound) 4e-09 M, concentration(ATP) 0.0005 M, concentration(Mg2+) 0.025 M, Ki(Diphosphate) 0.0001248 ± 3.7e-05 M
  - UTP + [Protein-PII] => Diphosphate + Uridylyl-[protein-PII]; rate law Noncompetitive inhibition; recombinant; pH 7.5, 30 °C; Km(UTP) 4e-05 M, concentration(2-Oxoglutarate) 3.3e-05 M, concentration(unknown compound) 4e-09 M, concentration(ATP) 0.0005 M, Ki(PIIY51F) 7.41e-06 ± 1.7e-06 M, kcat 2.283 s^-1, concentration(Mg2+) 0.025 M, Ki(PIIY51F) 1.586e-05 ± 2e-06 M
  - [Protein-PII] + UTP => Uridylyl-[protein-PII] + Diphosphate; rate law Noncompetitive inhibition; recombinant; pH 7.5, 30 °C; concentration(2-Oxoglutarate) 3.3e-05 M, Ki(PII-UMP) 1.714e-05 ± 4e-06 M, Ki(PII-UMP) 8.7e-06 ± 2.31e-06 M, Km(UTP) 4e-05 M, concentration(Mg2+) 0.025 M, concentration(unknown compound) 4e-09 M, kcat 2.283 s^-1, concentration(ATP) 0.0005 M
  - [Protein-PII] + UTP => Uridylyl-[protein-PII] + Diphosphate; rate law Competitive inhibition; recombinant; pH 7.5, 30 °C; concentration(unknown compound) 4e-09 M, concentration(Mg2+) 0.025 M, concentration(ATP) 0.0005 M, Ki(PII-UMP) 3.75e-06 ± 6.7e-07 M, concentration(2-Oxoglutarate) 3.3e-05 M, kcat 2.283 s^-1, Km([Protein-PII]) 3e-06 M
  - [Protein-PII] + UTP => Diphosphate + Uridylyl-[protein-PII]; rate law Competitive inhibition; recombinant; pH 7.5, 30 °C; Km([Protein-PII]) 3e-06 M, concentration(ATP) 0.0005 M, concentration(Mg2+) 0.025 M, concentration(2-Oxoglutarate) 3.3e-05 M, concentration(unknown compound) 4e-09 M, Ki(PII-UMP) 3.18e-06 ± 2.6e-07 M, kcat 2.283 s^-1
  - [Protein-PII] + UTP => Uridylyl-[protein-PII] + Diphosphate; rate law Competitive inhibition; recombinant; pH 7.5, 30 °C; Km([Protein-PII]) 3e-06 M, concentration(2-Oxoglutarate) 3.3e-05 M, concentration(unknown compound) 4e-09 M, Ki(PIIY51F) 2.53e-06 ± 3e-07 M, kcat 2.283 s^-1, concentration(Mg2+) 0.025 M, concentration(ATP) 0.0005 M
  - [Protein-PII] + UTP => Diphosphate + Uridylyl-[protein-PII]; rate law Competitive inhibition; recombinant; pH 7.5, 30 °C; kcat 2.283 s^-1, concentration(Mg2+) 0.025 M, Km(UTP) 4e-05 M, concentration(2-Oxoglutarate) 3.3e-05 M, concentration(ATP) 0.0005 M, concentration(unknown compound) 4e-09 M, Ki(CTP) 0.0004543 ± 4.42e-05 M
  - Diphosphate + Uridylyl-[protein-PII] => UTP + [Protein-PII]; rate law Rapid equilibrium random; recombinant; concentration(Glutamine) 0.006 M, Km(Uridylyl-[protein-PII]) 3.2e-07 M, concentration(unknown compound) 4e-09 M, concentration(Mn2+) 0.001 M, kcat 1.017 s^-1
  - [Protein-PII] + UTP => Diphosphate + Uridylyl-[protein-PII]; rate law Sequential ordered Bi Bi; recombinant; concentration(Mg2+) 0.01 M, concentration(UTP) 0.0001 M, kcat 0.4167 s^-1, concentration(Mn2+) 0.001 M, concentration([Protein-PII]) 8e-07 to 1.5e-05 M, concentration(unknown compound) 4e-09 M, concentration(ATP) 0.0005 M, Km([Protein-PII]) 2.9e-06 M
  - [Protein-PII] + UTP => Diphosphate + Uridylyl-[protein-PII]; rate law Sequential ordered Bi Bi; recombinant; concentration(Mn2+) 0.001 M, Km([Protein-PII]) 1.9e-06 M, concentration(ATP) 0.0005 M, kcat 0.3667 s^-1, concentration(unknown compound) 4e-09 M, Km(UTP) 2.03e-05 M, concentration(UTP) 2e-05 to 0.0005 M, concentration([Protein-PII]) 3e-06 M
  - UTP + [Protein-PII] => Diphosphate + Uridylyl-[protein-PII]; rate law Sequential ordered Bi Bi; recombinant; kcat 0.5 s^-1, concentration(Mn2+) 0.001 M, concentration(UTP) 0.0001 M, concentration(unknown compound) 4e-09 M, concentration(ATP) 0.0005 M, concentration([Protein-PII]) 8e-07 to 1.5e-05 M, Km([Protein-PII]) 1.9e-06 M, Km(UTP) 2.03e-05 M
  - Diphosphate + Uridylyl-[protein-PII] => UTP + [Protein-PII]; recombinant; pH 7.5, 30 °C; concentration(Mg2+) 0.05 M, concentration(unknown compound) 4e-09 M, Activation constant(Glutamine) 8e-05 M, concentration(2-Oxoglutarate) 0.0001 M, concentration(ATP) 0.0005 M
  - Uridylyl-[protein-PII] + Diphosphate => UTP + [Protein-PII]; recombinant; pH 7.5, 30 °C; concentration(Mg2+) 0.05 M, concentration(2-Oxoglutarate) 3.3e-05 M, Activation constant(ATP) 0.00015 M, concentration(unknown compound) 4e-09 M, concentration(Glutamine) 0.001 M
  - Diphosphate + Uridylyl-[protein-PII] => [Protein-PII] + UTP; recombinant; pH 7.5, 30 °C; Activation constant(ATP) 5e-06 to 6e-06 M, concentration(Mg2+) 0.05 M, concentration(2-Oxoglutarate) 0.002 M, concentration(unknown compound) 4e-09 M, concentration(Glutamine) 0.001 M
  - Uridylyl-[protein-PII] + Diphosphate => UTP + [Protein-PII]; recombinant; pH 7.5, 30 °C; concentration(unknown compound) 4e-09 M, Activation constant(2-Oxoglutarate) 2.5e-05 to 3e-05 M, concentration(ATP) 0.0005 M, concentration(Glutamine) 0.001 M, concentration(Mg2+) 0.05 M
  - Uridylyl-[protein-PII] + Diphosphate => [Protein-PII] + UTP; recombinant; pH 7.5, 30 °C; concentration(unknown compound) 4e-09 M, concentration(ATP) 3e-05 M, concentration(Mg2+) 0.05 M, Activation constant(2-Oxoglutarate) 0.0002 M
  - Uridylyl-[protein-PII] + Diphosphate => UTP + [Protein-PII]; recombinant; pH 7.5, 30 °C; concentration(Mg2+) 0.05 M, Activation constant(ATP) 4.5e-05 M, concentration(2-Oxoglutarate) 0.0001 M, concentration(unknown compound) 4e-09 M
  - Uridylyl-[protein-PII] + Diphosphate => [Protein-PII] + UTP; recombinant; pH 7.5, 30 °C; concentration(Mn2+) 0.001 M, concentration(unknown compound) 4e-09 M, Activation constant(Glutamine) 0.0007 M
  - Diphosphate + Uridylyl-[protein-PII] => [Protein-PII] + UTP; rate law Rapid equilibrium random; recombinant; concentration(2-Oxoglutarate) 0.0001 M, concentration(Glutamine) 0.001 M, concentration(Mg2+) 0.05 M, concentration(unknown compound) 4e-09 M, Km(Uridylyl-[protein-PII]) 1.2e-06 M, concentration(ATP) 0.0005 M
  - UTP + [Protein-PII] => Diphosphate + Uridylyl-[protein-PII]; rate law Inhibition; recombinant; pH 7.5, 30 °C; Ki(Glutamine) 0.00015 M, concentration(Mn2+) 0.001 M, concentration(unknown compound) 4e-09 M
  - [Protein-PII] + UTP => Diphosphate + Uridylyl-[protein-PII]; recombinant; pH 7.5, 30 °C; concentration(unknown compound) 4e-09 M, concentration(Mn2+) 0.001 M, Activation constant(ATP) 2e-05 M
  - [Protein-PII] + UTP => Uridylyl-[protein-PII] + Diphosphate; recombinant; pH 7.5, 30 °C; concentration(2-Oxoglutarate) 0.002 M, Activation constant(ATP) 3e-06 M, concentration(Mg2+) 0.025 M, concentration(unknown compound) 4e-09 M
  - UTP + [Protein-PII] => Uridylyl-[protein-PII] + Diphosphate; recombinant; pH 7.5, 30 °C; Activation constant(ATP) 2e-05 M, concentration(unknown compound) 4e-09 M, concentration(Mg2+) 0.025 M, concentration(2-Oxoglutarate) 3.3e-05 M
  - [Protein-PII] + UTP => Diphosphate + Uridylyl-[protein-PII]; recombinant; pH 7.5, 30 °C; concentration(Mg2+) 0.025 M, concentration(ATP) 0.0005 M, concentration(unknown compound) 4e-09 M, Activation constant(2-Oxoglutarate) 5e-06 to 6e-06 M
  - Uridylyl-[protein-PII] + Diphosphate => [Protein-PII] + UTP; rate law Rapid equilibrium random; recombinant; kcat 0.045 s^-1, concentration(unknown compound) 4e-09 M, concentration(ATP) 0.0005 M, concentration(Mg2+) 0.05 M, concentration(2-Oxoglutarate) 0.0001 M, Km(Uridylyl-[protein-PII]) 2.3e-06 M
  - UTP + [Protein-PII] => Diphosphate + Uridylyl-[protein-PII]; rate law Sequential ordered Bi Bi; recombinant; Km([Protein-PII]) 3e-06 M, concentration(ATP) 0.0005 M, concentration(2-Oxoglutarate) 3.3e-05 M, kcat 2.283 s^-1, concentration(UTP) 2e-05 to 0.0005 M, Km(UTP) 4e-05 M, concentration(Mg2+) 0.025 M, concentration(unknown compound) 4e-09 M, concentration([Protein-PII]) 8e-07 to 1.5e-05 M
  - [Protein-PII] + UTP => Uridylyl-[protein-PII] + Diphosphate; recombinant; pH 7.5, 30 °C; concentration(2-Oxoglutarate) 3.3e-05 M, Km(UTP) 4e-05 M, concentration(ATP) 0.0005 M, concentration(Mg2+) 0.025 M, concentration(unknown compound) 4e-09 M, concentration([Protein-PII]) 4e-06 M, kcat 1.458 s^-1
Escherichia coli: [protein-PII] uridylyltransferase (EC 2.7.7.59), glnD (P27249). Source: Enzymological characterization of the signal-transducing uridylyltransferase/uridylyl-removing enzyme (EC 2.7.7.59) of Escherichia coli and its interaction with the PII protein (PMID 9737855).
  - Uridylyl-[protein-PII] + Diphosphate => UTP + [Protein-PII]; cofactor Mn2+; rate law Rapid equilibrium random; recombinant; pH 7.5, 30 °C; concentration(Mn2+) 0.001 M, concentration(unknown compound) 4e-09 M, kcat 0.155 s^-1, Km(Uridylyl-[protein-PII]) 6.3e-07 M
  - Uridylyl-[protein-PII] + Diphosphate => [Protein-PII] + UTP; activated by 2-Oxoglutarate, ATP, Glutamine; cofactor Mg2+; rate law Rapid equilibrium random; recombinant; concentration(Glutamine) 0.0025 M, concentration(ATP) 0.0005 M, concentration(2-Oxoglutarate) 0.0001 M, kcat 0.1083 s^-1, concentration(unknown compound) 4e-09 M, Km(Uridylyl-[protein-PII]) 8.2e-07 M, concentration(Mg2+) 0.05 M